Ortholog: spore maturation protein CgeE
KEGG ortholog K06323
Symbol: cgeE

Functional classification
  KEGG Orthology (KO) > Not Included in Pathway or Brite > Unclassified: signaling and cellular processes > Cell growth

Genes in model organisms
  Bacillus subtilis subsp. subtilis 168: cgeE
